RND1 (Rho family GTPase 1)
Signalling relations curated in SPIKE. Organism: Homo sapiens.

Member of: Rho GTPases (family)
Interacts with: ZNF212 (Y2H) [PMID 18255255]; PLXNB1 (Y2H) [PMID 12730235, 14732713, 17145710]; CREB3L2 (Y2H) [PMID 18255255]